Reaction catalysed:
- (2E,6E)-farnesyl diphosphate = bicyclogermacrene + diphosphate
Rhea reactions: (2E,6E)-farnesyl diphosphate = bicyclogermacrene + diphosphate (RHEA:31999)
Cofactors recorded on its proteins: Mg(2+) (4), Mn(2+) (1)
Pathways recorded on its proteins:
- Secondary metabolite biosynthesis; terpenoid biosynthesis (3)

Swiss-Prot proteins (5 in 5 organisms):
- Lavandula angustifolia (Lavender): GERDS (U3LVL5)
- Origanum vulgare (Wild marjoram): TPS4 (E2E2N7)
- Penicillium expansum (Blue mold rot fungus): TS4 (A0A0A2JP58)
- Phyla dulcis (Aztec sweet herb) (Lippia dulcis): J7LMP2
- Postia placenta (strain ATCC 44394 / Madison 698-R) (Brown rot fungus) (Poria monticola): PpSTS-06 (A0A348B782)

This is EC 4.2.3.100, bicyclogermacrene synthase.
Class: Lyases (EC 4.-.-.-) > Carbon-oxygen lyases (EC 4.2.-.-) > Acting on phosphates (EC 4.2.3.-)
Comments:
- The enzyme from oregano (Origanum vulgare) gives mainly bicyclogermacrene with Mn(2+) as a cofactor.
- With Mg(2+) a more complex mixture is produced.
